Pathway figure: Time schedule of viral-induced interference with PI3K/Akt signaling based on the time point of activation and benefit during viral life cycles
Paper: Make Yourself at Home: Viral Hijacking of the PI3K/Akt Signaling Pathway. Nora Diehl, et al. Viruses. 2013 Dec;5(12):3192-3212. PMC3967167, F6
Automatic matches of the figure's words to Homo sapiens gene names (unchecked): CASP14, CASP7, CASP6, PIK3R4, PIK3R5, CASP3, CASP5, CASP2, PIK3CA, AKT3, CASP4, CASP8, CASP12, PIK3R6, CASP1, AKT1, AKT2, PIK3R3, PIK3CG, CASP10, FOXO1, PIK3CD, CASP9, PIK3CB

Caption: Time schedule of viral-induced interference with PI3K/Akt signaling based on the time point of activation and benefit during viral life cycles. Early activation of the PI3K/Akt signaling pathway during the first contact with the cell or a few minutes after entry can lead to both short-term cellular answers to facilitate viral entry and long-term reactions (lasting for hours or even days) to support viral and cellular splicing, viral translation and cell survival. Later activation, hours or days post-infection, can likewise promote such long-term effects.
